Regulated entity: MYBL2
Type: protein
Organism: Homo sapiens
Identifier: P10244
Protein name: Myb-related protein B

Curated causal relations that act on it:
1. ZMYM2 (Zinc finger MYM-type protein 2) up-regulates the activity of MYBL2 by binding.
  Evidence (PMID 32439918; Homo sapiens, Hep-G2 cell): Here we have identified the zinc-finger proteins ZMYM2 and ZMYM4 as novel B-MYB binding proteins. B-MYB has been implicated in cell cycle progression at two steps, namely at the G1/S- and the G2/M-transition. ZMYM2 is required for the G1/S-transition in HepG2 cells.
2. CDK2 (Cyclin-dependent kinase 2) up-regulates the activity of MYBL2 by phosphorylation at Ser393 (RGELIPIsPSTEVGG), Ser452 (PVKTLPFsPSQFLNF), Thr520 (DNTPHTPtPFKNALE), Thr266 (TDLDAVRtPEPLEEF), Thr515 (QKYSMDNtPHTPTPF), Thr405 (VGGSGIGtPPSVLKR), Thr518 (SMDNTPHtPTPFKNA).
  Evidence (PMID 10593981; HEK-293 cell): Ten phosphorylation sites carboxyl-terminal to the DNA-binding domain were identified by this method: threonines at positions 267, 408, 497, 519, 522, and 524 and serines at positions 283, 396, 455, and 581.   Our results indicate that B-Myb can be phosphorylated in a cell-free system by both cyclin A-Cdk2 and cyclin E-Cdk2 complexes.   These data suggest that B-Myb is a target for phosphorylation by cyclin-Cdk2 and that phosphorylation of B-Myb regulates its transcriptional activity.
3. CDK2 (Cyclin-dependent kinase 2) up-regulates MYBL2 by phosphorylation at Thr494 (TPLHRDKtPLHQKHA), Ser577 (RKPGLRRsPIKKVRK), Thr487 (SQKVVVTtPLHRDKT), Thr444 (NSLTPKStPVKTLPF); acting in CyclinA2/CDK2.
  Evidence (PMID 9840932; Homo sapiens): The cell-cycle regulated transcription factor b-myb is phosphorylated by cyclin a/cdk2 at sites that enhance its transactivation properties. we show that b-myb is phosphorylated at thr447, thr490, thr497 and ser581 by cyclin a/cdk4
  Evidence (PMID 9840932; Homo sapiens): The cell-cycle regulated transcription factor b-myb is phosphorylated by cyclin a/cdk2 at sites that enhance its transactivation properties. we show that b-myb is phosphorylated at thr447, thr490, thr497 and ser581 by cyclin a/cdk5
  Evidence (PMID 9840932; Homo sapiens): The cell-cycle regulated transcription factor b-myb is phosphorylated by cyclin a/cdk2 at sites that enhance its transactivation properties. we show that b-myb is phosphorylated at thr447, thr490, thr497 and ser581 by cyclin a/cdk2
  Evidence (PMID 9840932; Homo sapiens): The cell-cycle regulated transcription factor b-myb is phosphorylated by cyclin a/cdk2 at sites that enhance its transactivation properties. we show that b-myb is phosphorylated at thr447, thr490, thr497 and ser581 by cyclin a/cdk3
4. CyclinA2/CDK2 (complex: CCNA2, CDK2) up-regulates MYBL2 by phosphorylation at Thr444 (NSLTPKStPVKTLPF), Ser577 (RKPGLRRsPIKKVRK), Thr487 (SQKVVVTtPLHRDKT), Thr494 (TPLHRDKtPLHQKHA).
  Evidence (PMID 9840932; Homo sapiens): The cell-cycle regulated transcription factor b-myb is phosphorylated by cyclin a/cdk2 at sites that enhance its transactivation properties. we show that b-myb is phosphorylated at thr447, thr490, thr497 and ser581 by cyclin a/cdk3
  Evidence (PMID 9840932; Homo sapiens): The cell-cycle regulated transcription factor b-myb is phosphorylated by cyclin a/cdk2 at sites that enhance its transactivation properties. we show that b-myb is phosphorylated at thr447, thr490, thr497 and ser581 by cyclin a/cdk5
  Evidence (PMID 9840932; Homo sapiens): The cell-cycle regulated transcription factor b-myb is phosphorylated by cyclin a/cdk2 at sites that enhance its transactivation properties. we show that b-myb is phosphorylated at thr447, thr490, thr497 and ser581 by cyclin a/cdk2
  Evidence (PMID 9840932; Homo sapiens): The cell-cycle regulated transcription factor b-myb is phosphorylated by cyclin a/cdk2 at sites that enhance its transactivation properties. we show that b-myb is phosphorylated at thr447, thr490, thr497 and ser581 by cyclin a/cdk4
5. E2F1 (Transcription factor E2F1) increases the expression of MYBL2 by transcriptional regulation (indirect).
  Evidence (PMID 14618416; Homo sapiens, HEP-3B cell): To assess transactivating activity of E2F1/DP-1, we also analyzed expression of ten putative transcriptional targets of this complex in HCCs. Expression levels of TFDP1 and E2F1 correlated with those of seven transcriptional targets ( TYMS, DHFR, PCNA, RRM1, CCNE1, CDC2, and MYBL2) that play important roles in the G1/S transition, and down-regulation of TFDP1 inhibited growth of Hep3B cells.
6. TFDP1 (Transcription factor Dp-1) increases the expression of MYBL2 by transcriptional regulation (indirect).
  Evidence (PMID 14618416; Homo sapiens, HEP-3B cell): To assess transactivating activity of E2F1/DP-1, we also analyzed expression of ten putative transcriptional targets of this complex in HCCs. Expression levels of TFDP1 and E2F1 correlated with those of seven transcriptional targets ( TYMS, DHFR, PCNA, RRM1, CCNE1, CDC2, and MYBL2) that play important roles in the G1/S transition, and down-regulation of TFDP1 inhibited growth of Hep3B cells.
7. SKP2 (S-phase kinase-associated protein 2) destabilizes MYBL2 by polyubiquitination.
  Evidence (PMID 10871850; Homo sapiens, HEK-293 cell): P19Skp1 and Cul-1 bind to the F-box protein p45Skp2 to form a complex (SCF) that functions as E3 ubiquitin ligase.We show that B-Myb physically and functionally interacts with components of the Cdc34-SCFp45Skp2 ubiquitin pathway and propose that B-Myb degradation may be required for controlling the correct alternation of events during progression through the cell division cycle.
8. CDK2 (Cyclin-dependent kinase 2) acts, with unknown effect, on MYBL2 by phosphorylation at Thr440 (LDSCNSLtPKSTPVK).
  Evidence (PMID 10095772; HEK-293 cell): In summary, our work has identified several phosphorylation sites for cyclin A/Cdk2 in B-Myb and shown that mutation of at least one of these sites has a strong effect on the inducibility of the B-Myb transactivation potential by cyclin A/Cdk2.